35 reactions in ModelSEED biochemistry, ordered through shared intermediates.

1. rxn03911 | 4,4-dimethyl-5a-cholesta-8,24-dien-3b-ol:NADP+ D14-oxidoreductase | NADP + 14-Demethyllanosterol <=> NADPH + H+ + 4,4-Dimethyl-5alpha-cholesta-8,14,24-trien-3beta-ol | EC 1.3.1.70
2. rxn03912 | Lanosterol,NADPH:oxygen oxidoreductase (14-methyl cleaving) | 3 NADPH + 3 O2 + 2 H+ + Lanosterol => 4 H2O + 3 NADP + Formate + 4,4-Dimethyl-5alpha-cholesta-8,14,24-trien-3beta-ol | EC 1.14.13.70
3. rxn26899 | RXN66-310.c | O2 + H+ + 14-Demethyllanosterol + NADH-P-OR-NOP <=> H2O + 4alpha-hydroxymethyl-4beta-methyl-5alpha-cholesta-8,24-dien-3beta-ol + NAD-P-OR-NOP | EC 1.14.13.72
4. rxn26908 | RXN66-311.c | O2 + H+ + 4alpha-hydroxymethyl-4beta-methyl-5alpha-cholesta-8,24-dien-3beta-ol + NADH-P-OR-NOP <=> 2 H2O + 4alpha-formyl-4beta-methyl-5alpha-cholesta-8,24-dien-3beta-ol + NAD-P-OR-NOP | EC 1.14.13.72
5. rxn26917 | RXN66-312.c | O2 + 4alpha-formyl-4beta-methyl-5alpha-cholesta-8,24-dien-3beta-ol + NADH-P-OR-NOP <=> H2O + 4alpha-Methylzymosterol-4-carboxylate + NAD-P-OR-NOP | EC 1.14.13.72
6. rxn07325 | R07494 | NADP + 4alpha-Methylzymosterol-4-carboxylate <=> NADPH + CO2 + 3-Keto-4-methylzymosterol | EC 1.1.1.170
7. rxn14019 | 4alpha-methylzymosterol:NADP+ 3-oxidoreductase | NADPH + H+ + 3-Keto-4-methylzymosterol <=> NADP + 4-methylzymosterol | EC 1.1.1.270; dG'0 -2.2 +/- 0.4 kcal/mol (eQuilibrator)
8. rxn26932 | RXN66-315.c | O2 + H+ + 4-methylzymosterol + NADH-P-OR-NOP <=> H2O + 4alpha-hydroxymethyl-5alpha-cholesta-8,24-dien-3beta-ol + NAD-P-OR-NOP | EC 1.14.13.72
9. rxn26941 | RXN66-316.c | O2 + H+ + 4alpha-hydroxymethyl-5alpha-cholesta-8,24-dien-3beta-ol + NADH-P-OR-NOP <=> 2 H2O + 4alpha-formyl-5alpha-cholesta-8,24-dien-3beta-ol + NAD-P-OR-NOP | EC 1.14.13.72
10. rxn26950 | RXN66-317.c | O2 + 4alpha-formyl-5alpha-cholesta-8,24-dien-3beta-ol + NADH-P-OR-NOP <=> H2O + 4alpha-carboxy-5alpha-cholesta-8,24-dien-3beta-ol + NAD-P-OR-NOP | EC 1.14.13.72
11. rxn26959 | RXN66-318.c | 4alpha-carboxy-5alpha-cholesta-8,24-dien-3beta-ol + NAD-P-OR-NOP <=> CO2 + 5alpha-cholesta-8,24-dien-3-one + NADH-P-OR-NOP | EC 1.1.1.170
12. rxn26965 | RXN66-319.c | NADPH + H+ + 5alpha-cholesta-8,24-dien-3-one <=> NADP + Zymosterol | EC 1.1.1.270
13. rxn26900 | RXN66-310.c.metaexp.NADP_NADPH | NADPH + O2 + H+ + 14-Demethyllanosterol => H2O + NADP + 4alpha-hydroxymethyl-4beta-methyl-5alpha-cholesta-8,24-dien-3beta-ol | EC 1.14.13.72
14. rxn26909 | RXN66-311.c.metaexp.NADP_NADPH | NADPH + O2 + H+ + 4alpha-hydroxymethyl-4beta-methyl-5alpha-cholesta-8,24-dien-3beta-ol => 2 H2O + NADP + 4alpha-formyl-4beta-methyl-5alpha-cholesta-8,24-dien-3beta-ol | EC 1.14.13.72
15. rxn26918 | RXN66-312.c.metaexp.NADP_NADPH | NADPH + O2 + 4alpha-formyl-4beta-methyl-5alpha-cholesta-8,24-dien-3beta-ol => H2O + NADP + 4alpha-Methylzymosterol-4-carboxylate | EC 1.14.13.72
16. rxn26926 | RXN66-313.c | 4alpha-Methylzymosterol-4-carboxylate + NAD-P-OR-NOP <=> CO2 + 3-Keto-4-methylzymosterol + NADH-P-OR-NOP | EC 1.1.1.170
17. rxn26927 | RXN66-313.c.metaexp.NAD_NADH | NAD + 4alpha-Methylzymosterol-4-carboxylate <=> NADH + CO2 + 3-Keto-4-methylzymosterol | EC 1.1.1.170
18. rxn37505 | RXN66-310.c.metaexp.NAD_NADH | NADH + O2 + H+ + 14-Demethyllanosterol => H2O + NAD + 4alpha-hydroxymethyl-4beta-methyl-5alpha-cholesta-8,24-dien-3beta-ol | EC 1.14.13.72
19. rxn37510 | RXN66-311.c.metaexp.NAD_NADH | NADH + O2 + H+ + 4alpha-hydroxymethyl-4beta-methyl-5alpha-cholesta-8,24-dien-3beta-ol => 2 H2O + NAD + 4alpha-formyl-4beta-methyl-5alpha-cholesta-8,24-dien-3beta-ol | EC 1.14.13.72
20. rxn31038 | RXN66-312-(NAD) | NADH + O2 + 4alpha-formyl-4beta-methyl-5alpha-cholesta-8,24-dien-3beta-ol => H2O + NAD + 4alpha-Methylzymosterol-4-carboxylate | EC 1.14.13.72
21. rxn47322 | 4,4-dimethylzymosterol 4-hydroxylase | O2 + 2 H+ + 14-Demethyllanosterol + 2 FERROCYTOCHROME-B5 <=> H2O + 4alpha-hydroxymethyl-4beta-methyl-5alpha-cholesta-8,24-dien-3beta-ol + 2 FERRICYTOCHROME-B5
22. rxn47706 | 4alpha-hydroxymethyl-4beta-methyl-5alpha-cholesta-8,24-dien-3beta-ol dehydrogenase | O2 + 2 H+ + 4alpha-hydroxymethyl-4beta-methyl-5alpha-cholesta-8,24-dien-3beta-ol + 2 FERROCYTOCHROME-B5 <=> 2 H2O + 4alpha-formyl-4beta-methyl-5alpha-cholesta-8,24-dien-3beta-ol + 2 FERRICYTOCHROME-B5
23. rxn43309 | 4alpha-formyl-4beta-methyl-5alpha-cholesta-8,24-dien-3beta-ol 4-hydroxylase | O2 + H+ + 4alpha-formyl-4beta-methyl-5alpha-cholesta-8,24-dien-3beta-ol + 2 FERROCYTOCHROME-B5 <=> H2O + 4alpha-Methylzymosterol-4-carboxylate + 2 FERRICYTOCHROME-B5
24. rxn48432 | unnamed reaction | 3 O2 + Lanosterol + 3 Reduced flavin <=> 4 H2O + Formate + 4 H+ + 4,4-Dimethyl-5alpha-cholesta-8,14,24-trien-3beta-ol + 3 Flavin
25. rxn26933 | RXN66-315.c.metaexp.NADP_NADPH | NADPH + O2 + H+ + 4-methylzymosterol => H2O + NADP + 4alpha-hydroxymethyl-5alpha-cholesta-8,24-dien-3beta-ol | EC 1.14.13.72
26. rxn26942 | RXN66-316.c.metaexp.NADP_NADPH | NADPH + O2 + H+ + 4alpha-hydroxymethyl-5alpha-cholesta-8,24-dien-3beta-ol => 2 H2O + NADP + 4alpha-formyl-5alpha-cholesta-8,24-dien-3beta-ol | EC 1.14.13.72
27. rxn26951 | RXN66-317.c.metaexp.NADP_NADPH | NADPH + O2 + 4alpha-formyl-5alpha-cholesta-8,24-dien-3beta-ol => H2O + NADP + 4alpha-carboxy-5alpha-cholesta-8,24-dien-3beta-ol | EC 1.14.13.72
28. rxn26960 | RXN66-318.c.metaexp.NADP_NADPH | NADP + 4alpha-carboxy-5alpha-cholesta-8,24-dien-3beta-ol <=> NADPH + CO2 + 5alpha-cholesta-8,24-dien-3-one | EC 1.1.1.170
29. rxn26961 | RXN66-318.c.metaexp.NAD_NADH | NAD + 4alpha-carboxy-5alpha-cholesta-8,24-dien-3beta-ol <=> NADH + CO2 + 5alpha-cholesta-8,24-dien-3-one | EC 1.1.1.170
30. rxn31044 | RXN66-317-(NAD) | NADH + O2 + 4alpha-formyl-5alpha-cholesta-8,24-dien-3beta-ol => H2O + NAD + 4alpha-carboxy-5alpha-cholesta-8,24-dien-3beta-ol | EC 1.14.13.72
31. rxn37522 | RXN66-315.c.metaexp.NAD_NADH | NADH + O2 + H+ + 4-methylzymosterol => H2O + NAD + 4alpha-hydroxymethyl-5alpha-cholesta-8,24-dien-3beta-ol | EC 1.14.13.72
32. rxn37527 | RXN66-316.c.metaexp.NAD_NADH | NADH + O2 + H+ + 4alpha-hydroxymethyl-5alpha-cholesta-8,24-dien-3beta-ol => 2 H2O + NAD + 4alpha-formyl-5alpha-cholesta-8,24-dien-3beta-ol | EC 1.14.13.72
33. rxn44338 | 4alpha-formyl-5alpha-cholesta-8,24-dien-3beta-ol 4-hydroxylase | O2 + H+ + 4alpha-formyl-5alpha-cholesta-8,24-dien-3beta-ol + 2 FERROCYTOCHROME-B5 <=> H2O + 4alpha-carboxy-5alpha-cholesta-8,24-dien-3beta-ol + 2 FERRICYTOCHROME-B5
34. rxn44733 | 4alpha-hydroxymethyl-5alpha-cholesta-8,24-dien-3beta-ol dehydrogenase | O2 + 2 H+ + 4alpha-hydroxymethyl-5alpha-cholesta-8,24-dien-3beta-ol + 2 FERROCYTOCHROME-B5 <=> 2 H2O + 4alpha-formyl-5alpha-cholesta-8,24-dien-3beta-ol + 2 FERRICYTOCHROME-B5
35. rxn47112 | 4alpha-methyl-zymosterol 4-hydroxylase | O2 + 2 H+ + 4-methylzymosterol + 2 FERROCYTOCHROME-B5 <=> H2O + 4alpha-hydroxymethyl-5alpha-cholesta-8,24-dien-3beta-ol + 2 FERRICYTOCHROME-B5

These steps belong to the MetaCyc pathway zymosterol biosynthesis.
Classes: Ergosterol Biosynthesis; Sterol Biosynthesis; Fatty Acid and Lipid Biosynthesis
Contained in: superpathway of ergosterol biosynthesis I